# [3H]clidinium
Type: synthetic organic

Targets:
M2 receptor [CHRM2] (antagonist; pKd 9.6; human; PMID 9454790)
M2 receptor [Chrm2] (antagonist; pKd 9.5; rat; PMID 9454790)